Automatic matches of the figure's words to Homo sapiens gene names (unchecked): WNT9A, WNT2B, WNT9B, WNT5B, IGF1, WNT11, WNT3A, PIK3R3, WNT10A, WNT7B, GSK3B, CTNNB1, WNT16, FZD1, FZD10, FZD2, FZD9, AKT1, PIK3CG, AKT2, WNT7A, WNT5A, WNT6, FZD3, GSK3A, PIK3R6, PIK3R5, WNT3, PIK3CA, AKT3, WNT2, FZD5, WNT8A, WNT8B, PIK3CD, WNT10B, WNT4, WNT1, FZD6, PIK3CB, FZD8, FZD4, FZD7, PIK3R4

Caption: Regulation of GSK-3β activity. GSK-3β is constitutively active in most tissues and most commonly regulated by inhibitory phosphorylation on Ser9. The most relevant extracellular signaling pathways known to negatively regulate GSK-3β activity are those of insulin/insulin-like growth factor I and Wnt. In the canonical Wnt signaling pathway, Wnt stabilizes levels of β-catenin. Subsequently, stabilized β-catenin initiates the transcription of target genes. GSK-3β phosphorylates several components of this transduction pathway, β-catenin being the most widely characterized. Phosphorylated β-catenin is recognized by ubiquitin and targeted for proteasomal degradation (). In addition, Akt phosphorylate Ser9 of GSK-3β in the context of insulin signaling pathway (). Consequently, signals that modify GSK-3β activity are expected to alter β-catenin levels ().
Paper: GSK-3β, a pivotal kinase in Alzheimer disease. María Llorens-Marítin, et al. Front Mol Neurosci. 2014;7:46. PMC4033045, F1
Pathway figure: Regulation of GSK-3B activity
